HSPA8
Type: protein
Organism: Homo sapiens
Identifier: P11142
Protein name: Heat shock cognate 71 kDa protein

Curated causal relations that act on it:
BAG1 (BAG family molecular chaperone regulator 1) up-regulates the activity of HSPA8 by binding.
  Evidence (PMID 27474739; in vitro): Heat shock cognate protein 70 (Hsc70) regulates protein homeostasis through its reversible interactions with client proteins. Hsc70 has two major domains: a nucleotide-binding domain (NBD), that hydrolyzes ATP, and a substrate-binding domain (SBD), where clients are bound. Members of the BAG family of co-chaperones, including Bag1 and Bag3, are known to accelerate release of both ADP and client from Hsc70.

BAG3 (BAG family molecular chaperone regulator 3) up-regulates the activity of HSPA8 by binding.
  Evidence (PMID 27474740; in vitro): Heat shock cognate protein 70 (Hsc70) regulates protein homeostasis through its reversible interactions with client proteins. Hsc70 has two major domains: a nucleotide-binding domain (NBD), that hydrolyzes ATP, and a substrate-binding domain (SBD), where clients are bound. Members of the BAG family of co-chaperones, including Bag1 and Bag3, are known to accelerate release of both ADP and client from Hsc70.

DNAJB12 (DnaJ homolog subfamily B member 12) up-regulates the activity of HSPA8 by binding.
  Evidence (PMID 21148293; Homo sapiens, HEK-293 cell): JB12 cooperates with cytosolic Hsc70 and the ubiquitin ligase RMA1 to target CFTR and CFTRΔF508 for degradation. JB12 drives Hsc70 to associate with CFTR and the RMA1 E3 complex

DNAJC6 (Auxilin) up-regulates the activity of HSPA8 by relocalization.
  Evidence (PMID 24789820): Hsc70, recruited by the J-domain protein auxilin, mediates clathrin uncoating and release of a free vesicle, primed to fuse with a target membrane.

KLF4 (Krueppel-like factor 4) increases the expression of HSPA8 by transcriptional regulation (indirect).
  Evidence (PMID 18379898; Mus musculus, C2C12 cell, RAW-264.7 cell): The results showed the upregulation of the HSP73 constitutive expression by KLF4 overexpression in both C2C12 cells and murine RAW264.7 macrophages; in response to heat stress, however, few changes were observed in the levels of HSP73 by KLF4 overexpression.

BAG1 (BAG family molecular chaperone regulator 1) destabilizes HSPA8 by binding.
  Evidence (PMID 11676916; Chlorocebus aethiops, COS-1 cell): BAG-1 stimulates CHIP-induced degradation of the glucocorticoid hormone receptor (GR). A model for the cooperation of CHIP and BAG-1 in coupling Hsc/Hsp70 to the ubiquitin/proteasome system. CHIP associates with Hsc/Hsp70 via its TPR chaperone adaptor (TPR) and, at the same time, recruits E2 ubiquitin-conjugating enzymes of the Ubc4/5 family to the chaperone complex. BAG-1 binds to Hsp70 via its BAG domain (BAG) and utilizes its ubiquitin-like domain (ubl) for proteasomal association

GRPEL1 (GrpE protein homolog 1, mitochondrial) down-regulates the activity of HSPA8 by binding.
  Evidence (PMID 11311562; Homo sapiens, SH-SY5Y cell): As we had observed earlier,HMGE bound avidly to DnaK (Fig. 5A). In addition, bothMt-Hsp70 and Hsc70 bound to GST-HMGE, but Hsc70 appeared to bind with lower affinity. HMGE inhibitedthe co-chaperone enhancement of Hsc70 ATPase activity byapproximately 50% (Table 1).

STUB1 (E3 ubiquitin-protein ligase CHIP) destabilizes HSPA8 by polyubiquitination.
  Evidence (PMID 11676916; Chlorocebus aethiops, COS-1 cell): BAG-1 stimulates CHIP-induced degradation of the glucocorticoid hormone receptor (GR). A model for the cooperation of CHIP and BAG-1 in coupling Hsc/Hsp70 to the ubiquitin/proteasome system. CHIP associates with Hsc/Hsp70 via its TPR chaperone adaptor (TPR) and, at the same time, recruits E2 ubiquitin-conjugating enzymes of the Ubc4/5 family to the chaperone complex. BAG-1 binds to Hsp70 via its BAG domain (BAG) and utilizes its ubiquitin-like domain (ubl) for proteasomal association